Histone-lysine N-methyltransferase SETMAR (gene SETMAR, UniProt Q0VD24, BMDBP00422)

Organism: Bos taurus
Type: enzyme
EC: 2.1.1.357
General function: Involved in histone-lysine N-methyltransferase activity
Specific function: Histone methyltransferase that methylates 'Lys-4' and 'Lys-36' of histone H3, 2 specific tags for epigenetic transcriptional activation. Specifically mediates dimethylation of H3 'Lys-36'.

Associated metabolites
L-Lysine; S-Adenosylhomocysteine; S-Adenosylmethionine